The proposed biosynthetic and maintenance pathways for the metallocofactors of the class Ia (a), Ib (b), and Ic (c) ribonucleotide reductases
Class I Ribonucleotide Reductases: Metallocofactor Assembly and Repair In Vitro and In Vivo. Joseph A. Cotruvo, et al. Annu Rev Biochem. ;80:733-767. PMC4703083, F5

The proposed biosynthetic and maintenance pathways for the metallocofactors of the class Ia (a), Ib (b), and Ic (c) ribonucleotide reductases. The steps shown in blue highlight the requirement for the extra reducing equivalent, and in red, the maintenance pathway. In the case of class Ib, two possible routes to the putative MnIV MnIII intermediate are shown. In black is the mechanism originally proposed () in which NrdI acts as a source of HOO(H). In green is an alternative mechanism in which NrdI acts as a source of O2•−. In this mechanism, either NrdIhq or NrdIsq might serve as the one-electron reductant of O2; a distinction cannot be made between these possibilities at this time, and only the former is shown. Details of the proposed mechanisms are described in the text.

Text mining of the figure suggests these Homo sapiens genes: FL1, F11, FEV
